Alloys
Rattus norvegicus, Comparative Toxicogenomics Database, MeSH D000497

Alloys results in decreased activity of protein:
- Casp3 (PMID 25620057)

Effects on cell and tissue processes:
- Alloys results in decreased cell population proliferation, in Muscle, Skeletal, Cell Line (PMID 25620057)
- Alloys results in increased cellular response to DNA damage stimulus, in Muscle, Skeletal, Cell Line (PMID 25620057)
- Alloys analog affects tricarboxylic acid cycle (PMID 24412238)
